Category: Porin
Organism: Homo sapiens
Source: UniProt keyword, keyword

Members (5):
TOMM40, TOMM40L, VDAC1, VDAC2, VDAC3